# Myasthenic Syndromes, Congenital
Organism: Homo sapiens
Source: DisGeNet, disease

Members (29):
AGRN, ALG14, ALG2, CHAT, CHRNA1, CHRNB1, CHRND, CHRNE, CHRNG, COL13A1, COLQ, DOK7, DPAGT1, GFPT1, GMPPB, GRN, LAMB2, LRP4, MUSK, MYO9A, PLEC, PREPL, RAPSN, SCN4A, SLC18A3, SLC5A7, SNAP25, SYT2, VAMP1